FOXG1
Organism: Homo sapiens
Identifier: P55316
Protein name: Forkhead box protein G1

Regulation collected from pathway and interaction resources:
KDM5B (Lysine-specific demethylase 5B) activates FOXG1 [HPRD, Lit-BM-17, SIGNOR; PMID 12657635, 17973255]
AKT1 (RAC-alpha serine/threonine-protein kinase) acts on FOXG1 [PhosphoSite, iPTMnet; PMID 17435750]
CSNK1A1 (Casein kinase I isoform alpha) activates FOXG1 [PhosphoSite, SIGNOR, iPTMnet; PMID 17435750]
PAX6 (Paired box protein Pax-6) activates FOXG1 [SPIKE; PMID 12223410]
ZBTB17 (Zinc finger and BTB domain-containing protein 17) induces transcription of FOXG1 [IntAct; PMID 26766587]
hsa-miR-200b-3p targets the mRNA of FOXG1 [miRTarBase; PMID 27044840]
hsa-miR-422a targets the mRNA of FOXG1 [miRTarBase; PMID 25251503]
Phosphorylation at Ser19 by CSNK1A1 [PhosphoSite, SIGNOR; PMID 17435750]
Phosphorylation at Thr279 by AKT1 [PhosphoSite]
Binding partners, no direction known: EEF1G [HPRD, SPIKE; PMID 16169070]; FOXH1 [Cui2007, HINT, HPRD, Lit-BM-17, NetPath, SPIKE, Wang; PMID 10938097, 20211142]; FOXO3 [HPRD, SPIKE, Wang; PMID 15084259, 18391971]; FOXO4 [HPRD, SPIKE, Wang; PMID 15084259, 18391971]; GDF9 [HPRD, SPIKE; PMID 16169070]; SMAD2 [HPRD, Wang; PMID 11387330]; SMAD3 [HPRD, Wang; PMID 11387330]; SMAD4 [HPRD, Wang; PMID 11387330]; TLE1 [HINT, HPRD; PMID 11238932, 18611861, 24356439]

Intercellular roles and location: intracellular
NetPath pathways: Transforming growth factor beta (TGF-beta) receptor